Succimer (part 6 of 6)
Mus musculus, Comparative Toxicogenomics Database, MeSH D004113

- [Succimer binds to Magnetite Nanoparticles] which results in decreased expression of TBC1D5 mRNA (PMID 21641980)
- [Succimer binds to Magnetite Nanoparticles] which results in decreased expression of TBC1D8B mRNA (PMID 21641980)
- [Succimer binds to Magnetite Nanoparticles] which results in increased expression of TBXAS1 mRNA (PMID 21641980)
- [Succimer co-treated with Magnetite Nanoparticles] results in increased expression of TBXAS1 mRNA (PMID 26378955)
- [Succimer binds to Magnetite Nanoparticles] which results in increased expression of TCAM1 mRNA (PMID 21641980)
- [Succimer binds to Magnetite Nanoparticles] which results in decreased expression of TCF12 mRNA (PMID 21641980)
- [Succimer binds to Magnetite Nanoparticles] which results in decreased expression of TCF4 mRNA (PMID 21641980)
- [Succimer binds to Magnetite Nanoparticles] which results in increased expression of TCN2 mRNA (PMID 21641980)
- [Succimer co-treated with Magnetite Nanoparticles] results in increased expression of TCN2 mRNA (PMID 26378955)
- [Succimer binds to Magnetite Nanoparticles] which results in decreased expression of TET2 mRNA (PMID 21641980)
- [Succimer co-treated with Magnetite Nanoparticles] affects the expression of TET2 mRNA (PMID 26378955)
- [Succimer binds to Magnetite Nanoparticles] which results in decreased expression of TFDP2 mRNA (PMID 21641980)
- [Succimer binds to Magnetite Nanoparticles] which results in increased expression of TFEC mRNA (PMID 21641980)
- [Magnetite Nanoparticles co-treated with Succimer] results in decreased expression of TFRC mRNA (PMID 25522732)
- [Succimer binds to Magnetite Nanoparticles] which results in decreased expression of TFRC mRNA (PMID 21641980, 23086747)
- [Succimer binds to Magnetite Nanoparticles] which results in decreased expression of TGFBR1 mRNA (PMID 21641980)
- [Succimer co-treated with Magnetite Nanoparticles] results in decreased expression of TGFBR1 mRNA (PMID 26378955)
- [Succimer binds to Magnetite Nanoparticles] which results in decreased expression of TGFBR2 mRNA (PMID 21641980)
- [Succimer co-treated with Magnetite Nanoparticles] results in decreased expression of TGFBR2 mRNA (PMID 26378955)
- [Succimer binds to Magnetite Nanoparticles] which results in decreased expression of TGM2 mRNA (PMID 21641980)
- [Succimer co-treated with Magnetite Nanoparticles] results in decreased expression of TGM2 mRNA (PMID 26378955)
- [Succimer binds to Magnetite Nanoparticles] which results in decreased expression of THOC1 mRNA (PMID 21641980)
- [Succimer binds to Magnetite Nanoparticles] which results in decreased expression of THOC2 mRNA (PMID 21641980)
- [Succimer binds to Magnetite Nanoparticles] which results in decreased expression of TIAL1 mRNA (PMID 21641980)
- [Succimer binds to Magnetite Nanoparticles] which results in decreased expression of TIFA mRNA (PMID 21641980)
- [Succimer binds to Magnetite Nanoparticles] which results in decreased expression of TIFAB mRNA (PMID 21641980)
- [Succimer binds to Magnetite Nanoparticles] which results in decreased expression of TIMM9 mRNA (PMID 21641980)
- [Succimer co-treated with Magnetite Nanoparticles] results in decreased expression of TIMM9 mRNA (PMID 26378955)
- [Succimer co-treated with Magnetite Nanoparticles] results in decreased expression of TIPARP mRNA (PMID 26378955)
- [Succimer binds to Magnetite Nanoparticles] which results in increased expression of TLCD2 mRNA (PMID 21641980)
- [Succimer binds to Magnetite Nanoparticles] which results in decreased expression of TLR4 mRNA (PMID 21641980)
- [Succimer binds to Magnetite Nanoparticles] which results in decreased expression of TLR7 mRNA (PMID 21641980)
- [Succimer binds to Magnetite Nanoparticles] which results in decreased expression of TM9SF3 mRNA (PMID 21641980)
- [Succimer binds to Magnetite Nanoparticles] which results in increased expression of TMED10 mRNA (PMID 21641980)
- [Succimer binds to Magnetite Nanoparticles] which results in increased expression of TMEM140 mRNA (PMID 21641980)
- [Succimer binds to Magnetite Nanoparticles] which results in decreased expression of TMEM170B mRNA (PMID 21641980)
- [Succimer binds to Magnetite Nanoparticles] which results in increased expression of TMEM171 mRNA (PMID 21641980)
- [Succimer binds to Magnetite Nanoparticles] which results in increased expression of TMEM202 mRNA (PMID 21641980)
- [Succimer binds to Magnetite Nanoparticles] which results in decreased expression of TMEM38B mRNA (PMID 21641980)
- [Succimer binds to Magnetite Nanoparticles] which results in decreased expression of TMEM41B mRNA (PMID 21641980)
- [Succimer binds to Magnetite Nanoparticles] which results in decreased expression of TMEM51 mRNA (PMID 21641980)
- [Succimer binds to Magnetite Nanoparticles] which results in decreased expression of TMEM86A mRNA (PMID 21641980)
- [Succimer binds to Magnetite Nanoparticles] which results in decreased expression of TMPO mRNA (PMID 21641980)
- [Succimer co-treated with Magnetite Nanoparticles] results in increased expression of TMPRSS4 mRNA (PMID 26378955)
- [Succimer binds to Magnetite Nanoparticles] which results in increased expression of TNF mRNA (PMID 21641980)
- [Succimer co-treated with Magnetite Nanoparticles] results in increased expression of TNF mRNA (PMID 26378955)
- [Succimer binds to Magnetite Nanoparticles] which results in increased expression of TNFAIP2 mRNA (PMID 21641980)
- [Succimer co-treated with Magnetite Nanoparticles] results in increased expression of TNFAIP3 mRNA (PMID 26378955)
- [Succimer co-treated with Magnetite Nanoparticles] results in increased expression of TNFAIP8 mRNA (PMID 26378955)
- [Succimer binds to Magnetite Nanoparticles] which results in increased expression of TNFRSF1B mRNA (PMID 21641980)
- [Succimer binds to Magnetite Nanoparticles] which results in increased expression of TNFSF12 mRNA (PMID 21641980)
- [Succimer binds to Magnetite Nanoparticles] which results in increased expression of TNIP1 mRNA (PMID 21641980)
- [Succimer binds to Magnetite Nanoparticles] which results in decreased expression of TNRC6B mRNA (PMID 21641980)
- [Succimer binds to Magnetite Nanoparticles] which results in decreased expression of TOPBP1 mRNA (PMID 21641980)
- [Succimer binds to Magnetite Nanoparticles] which results in increased expression of TPBG mRNA (PMID 21641980)
- [Succimer binds to Magnetite Nanoparticles] which results in increased expression of TRAF1 mRNA (PMID 21641980)
- [Succimer binds to Magnetite Nanoparticles] which results in decreased expression of TRAF3IP1 mRNA (PMID 21641980)
- [Succimer binds to Magnetite Nanoparticles] which results in increased expression of TRAF5 mRNA (PMID 21641980)
- [Succimer co-treated with Magnetite Nanoparticles] results in increased expression of TRAF5 mRNA (PMID 26378955)
- [Succimer binds to Magnetite Nanoparticles] which results in increased expression of TREX1 mRNA (PMID 21641980)
- [Succimer co-treated with Magnetite Nanoparticles] results in increased expression of TREX1 mRNA (PMID 26378955)
- [Succimer binds to Magnetite Nanoparticles] which results in decreased expression of TRF mRNA (PMID 21641980, 23086747)
- [Succimer co-treated with Magnetite Nanoparticles] results in decreased expression of TRF mRNA (PMID 26378955)
- [Succimer co-treated with Magnetite Nanoparticles] results in increased expression of TRIM16 mRNA (PMID 26378955)
- [Succimer co-treated with Magnetite Nanoparticles] results in decreased expression of TRIM2 mRNA (PMID 26378955)
- [Succimer binds to Magnetite Nanoparticles] which results in increased expression of TRIM30A mRNA (PMID 21641980)
- [Succimer binds to Magnetite Nanoparticles] which results in decreased expression of TRIM37 mRNA (PMID 21641980)
- [Succimer co-treated with Magnetite Nanoparticles] results in decreased expression of TRIM37 mRNA (PMID 26378955)
- [Succimer binds to Magnetite Nanoparticles] which results in decreased expression of TRIM44 mRNA (PMID 21641980)
- [Succimer co-treated with Magnetite Nanoparticles] results in decreased expression of TRIM44 mRNA (PMID 26378955)
- [Succimer co-treated with Magnetite Nanoparticles] results in increased expression of TRIM6 mRNA (PMID 26378955)
- [Succimer binds to Magnetite Nanoparticles] which results in decreased expression of TRIP11 mRNA (PMID 21641980)
- [Succimer binds to Magnetite Nanoparticles] which results in decreased expression of TRMT6 mRNA (PMID 21641980)
- [Succimer binds to Magnetite Nanoparticles] which results in decreased expression of TRP53INP1 mRNA (PMID 21641980)
- [Succimer binds to Magnetite Nanoparticles] which results in decreased expression of TRPC2 mRNA (PMID 21641980)
- [Succimer co-treated with Magnetite Nanoparticles] results in decreased expression of TRPM7 mRNA (PMID 26378955)
- [Succimer binds to Magnetite Nanoparticles] which results in decreased expression of TRPS1 mRNA (PMID 21641980)
- [Succimer co-treated with Magnetite Nanoparticles] results in decreased expression of TRPS1 mRNA (PMID 26378955)
- [Succimer binds to Magnetite Nanoparticles] which results in increased expression of TSC22D1 mRNA (PMID 21641980)
- [Succimer binds to Magnetite Nanoparticles] which results in decreased expression of TSC22D3 mRNA (PMID 21641980)
- [Succimer binds to Magnetite Nanoparticles] which results in decreased expression of TSPAN14 mRNA (PMID 21641980)
- [Succimer binds to Magnetite Nanoparticles] which results in increased expression of TSPOAP1 mRNA (PMID 21641980)
- [Succimer binds to Magnetite Nanoparticles] which results in decreased expression of TTC14 mRNA (PMID 21641980)
- [Succimer co-treated with Magnetite Nanoparticles] results in decreased expression of TTC3 mRNA (PMID 26378955)
- [Succimer binds to Magnetite Nanoparticles] which results in decreased expression of TTC7 mRNA (PMID 21641980)
- [Succimer binds to Magnetite Nanoparticles] which results in decreased expression of TTLL11 mRNA (PMID 21641980)
- [Succimer binds to Magnetite Nanoparticles] which results in increased expression of TTLL11 mRNA (PMID 21641980)
- [Succimer binds to Magnetite Nanoparticles] which results in decreased expression of TUG1 mRNA (PMID 21641980)
- [Succimer binds to Magnetite Nanoparticles] which results in increased expression of TXN1 mRNA (PMID 21641980)
- [Succimer binds to Magnetite Nanoparticles] which results in increased expression of TXNDC15 mRNA (PMID 21641980)
- [Succimer binds to Magnetite Nanoparticles] which results in decreased expression of UBA3 mRNA (PMID 21641980)
- [Succimer binds to Magnetite Nanoparticles] which results in increased expression of UBA7 mRNA (PMID 21641980)
- [Succimer binds to Magnetite Nanoparticles] which results in decreased expression of UBAP2L mRNA (PMID 21641980)
- [Succimer co-treated with Magnetite Nanoparticles] results in decreased expression of UBE2I mRNA (PMID 26378955)
- [Succimer binds to Magnetite Nanoparticles] which results in increased expression of UBE2L6 mRNA (PMID 21641980)
- [Succimer co-treated with Magnetite Nanoparticles] results in increased expression of UBE2L6 mRNA (PMID 26378955)
- [Succimer binds to Magnetite Nanoparticles] which results in decreased expression of UBR3 mRNA (PMID 21641980)
- [Succimer co-treated with Magnetite Nanoparticles] results in decreased expression of UBR3 mRNA (PMID 26378955)
- [Succimer binds to Magnetite Nanoparticles] which results in decreased expression of UBXN2B mRNA (PMID 21641980)
- [Succimer binds to Magnetite Nanoparticles] which results in increased expression of UCP2 mRNA (PMID 21641980)
- [Succimer co-treated with Magnetite Nanoparticles] results in decreased expression of UNC13A mRNA (PMID 26378955)
- [Succimer binds to Magnetite Nanoparticles] which results in decreased expression of UNG mRNA (PMID 21641980)
- [Succimer binds to Magnetite Nanoparticles] which results in decreased expression of UPF2 mRNA (PMID 21641980)
- [Succimer binds to Magnetite Nanoparticles] which results in increased expression of UPP1 mRNA (PMID 21641980)
- [Succimer binds to Magnetite Nanoparticles] which results in decreased expression of USP1 mRNA (PMID 21641980)
- [Succimer co-treated with Magnetite Nanoparticles] results in decreased expression of USP1 mRNA (PMID 26378955)
- [Succimer binds to Magnetite Nanoparticles] which results in increased expression of USP18 mRNA (PMID 21641980)
- [Succimer binds to Magnetite Nanoparticles] which results in decreased expression of USP2 mRNA (PMID 21641980)
- [Succimer co-treated with Magnetite Nanoparticles] results in decreased expression of USP2 mRNA (PMID 26378955)
- [Succimer binds to Magnetite Nanoparticles] which results in decreased expression of USP34 mRNA (PMID 21641980)
- [Succimer co-treated with Magnetite Nanoparticles] results in decreased expression of USP34 mRNA (PMID 26378955)
- [Succimer co-treated with Magnetite Nanoparticles] results in decreased expression of USP37 mRNA (PMID 26378955)
- [Succimer binds to Magnetite Nanoparticles] which results in decreased expression of USP9X mRNA (PMID 21641980)
- [Succimer co-treated with Magnetite Nanoparticles] affects the expression of USP9X mRNA (PMID 26378955)
- [Succimer binds to Magnetite Nanoparticles] which results in decreased expression of VCF2 mRNA (PMID 21641980)
- [Succimer binds to Magnetite Nanoparticles] which results in decreased expression of VCPIP1 mRNA (PMID 21641980)
- [Succimer co-treated with Magnetite Nanoparticles] results in decreased expression of VCPIP1 mRNA (PMID 26378955)
- [Succimer co-treated with Magnetite Nanoparticles] results in increased expression of VEGFA mRNA (PMID 26378955)
- [Succimer binds to Magnetite Nanoparticles] which results in increased expression of VEGFC mRNA (PMID 21641980)
- [Succimer binds to Magnetite Nanoparticles] which results in decreased expression of VPS18 mRNA (PMID 21641980)
- [Succimer co-treated with Magnetite Nanoparticles] results in decreased expression of VPS18 mRNA (PMID 26378955)
- [Succimer binds to Magnetite Nanoparticles] which results in decreased expression of VPS41 mRNA (PMID 21641980)
- [Succimer co-treated with Magnetite Nanoparticles] results in decreased expression of VPS41 mRNA (PMID 26378955)
- [Succimer binds to Magnetite Nanoparticles] which results in decreased expression of VPS50 mRNA (PMID 21641980)
- [Succimer co-treated with Magnetite Nanoparticles] results in increased expression of VWF mRNA (PMID 26378955)
- [Succimer binds to Magnetite Nanoparticles] which results in decreased expression of WDHD1 mRNA (PMID 21641980)
- [Succimer binds to Magnetite Nanoparticles] which results in decreased expression of WDPCP mRNA (PMID 21641980)
- [Succimer binds to Magnetite Nanoparticles] which results in decreased expression of WDR12 mRNA (PMID 21641980)
- [Succimer binds to Magnetite Nanoparticles] which results in decreased expression of WDR26 mRNA (PMID 21641980)
- [Succimer binds to Magnetite Nanoparticles] which results in decreased expression of WIPF1 mRNA (PMID 21641980)
- [Succimer binds to Magnetite Nanoparticles] which results in increased expression of WWOX mRNA (PMID 21641980)
- [Succimer binds to Magnetite Nanoparticles] which results in decreased expression of WWP1 mRNA (PMID 21641980)
- [Succimer binds to Magnetite Nanoparticles] which results in increased expression of XAF1 mRNA (PMID 21641980)
- [Succimer co-treated with Magnetite Nanoparticles] results in increased expression of XAF1 mRNA (PMID 26378955)
- [Succimer co-treated with Magnetite Nanoparticles] results in decreased expression of XRN2 mRNA (PMID 26378955)
- [Succimer binds to Magnetite Nanoparticles] which results in increased expression of XYLT2 mRNA (PMID 21641980)
- [Succimer binds to Magnetite Nanoparticles] which results in increased expression of ZBP1 mRNA (PMID 21641980)
- [Succimer binds to Magnetite Nanoparticles] which results in decreased expression of ZBTB20 mRNA (PMID 21641980)
- [Succimer co-treated with Magnetite Nanoparticles] affects the expression of ZBTB20 mRNA (PMID 26378955)
- [Succimer binds to Magnetite Nanoparticles] which results in increased expression of ZBTB32 mRNA (PMID 21641980)
- [Succimer co-treated with Magnetite Nanoparticles] results in increased expression of ZBTB32 mRNA (PMID 26378955)
- [Succimer binds to Magnetite Nanoparticles] which results in decreased expression of ZBTB4 mRNA (PMID 21641980)
- [Succimer co-treated with Magnetite Nanoparticles] results in decreased expression of ZBTB4 mRNA (PMID 26378955)
- [Succimer co-treated with Magnetite Nanoparticles] results in decreased expression of ZBTB7A mRNA (PMID 26378955)
- [Succimer co-treated with Magnetite Nanoparticles] results in decreased expression of ZBTB8A mRNA (PMID 26378955)
- [Succimer co-treated with Magnetite Nanoparticles] results in decreased expression of ZC3H11A mRNA (PMID 26378955)
- [Succimer binds to Magnetite Nanoparticles] which results in increased expression of ZC3H12A mRNA (PMID 21641980)
- [Succimer co-treated with Magnetite Nanoparticles] results in increased expression of ZC3H12A mRNA (PMID 26378955)
- [Succimer binds to Magnetite Nanoparticles] which results in increased expression of ZC3H12C mRNA (PMID 21641980)
- [Succimer co-treated with Magnetite Nanoparticles] results in increased expression of ZC3H12C mRNA (PMID 26378955)
- [Succimer co-treated with Magnetite Nanoparticles] affects the expression of ZC3H13 mRNA (PMID 26378955)
- [Succimer co-treated with Magnetite Nanoparticles] results in decreased expression of ZC3H15 mRNA (PMID 26378955)
- [Succimer co-treated with Magnetite Nanoparticles] results in decreased expression of ZCCHC7 mRNA (PMID 26378955)
- [Succimer binds to Magnetite Nanoparticles] which results in decreased expression of ZDHHC14 mRNA (PMID 21641980)
- [Succimer co-treated with Magnetite Nanoparticles] results in decreased expression of ZDHHC14 mRNA (PMID 26378955)
- [Succimer co-treated with Magnetite Nanoparticles] affects the expression of ZDHHC2 mRNA (PMID 26378955)
- [Succimer co-treated with Magnetite Nanoparticles] results in decreased expression of ZEB2 mRNA (PMID 26378955)
- [Succimer co-treated with Magnetite Nanoparticles] results in increased expression of ZFC3H1 mRNA (PMID 26378955)
- [Succimer binds to Magnetite Nanoparticles] which results in decreased expression of ZFHX4 mRNA (PMID 21641980)
- [Succimer co-treated with Magnetite Nanoparticles] results in decreased expression of ZFHX4 mRNA (PMID 26378955)
- [Succimer co-treated with Magnetite Nanoparticles] results in decreased expression of ZFP101 mRNA (PMID 26378955)
- [Succimer binds to Magnetite Nanoparticles] which results in decreased expression of ZFP148 mRNA (PMID 21641980)
- [Succimer co-treated with Magnetite Nanoparticles] results in decreased expression of ZFP148 mRNA (PMID 26378955)
- [Succimer co-treated with Magnetite Nanoparticles] results in increased expression of ZFP185 mRNA (PMID 26378955)
- [Succimer binds to Magnetite Nanoparticles] which results in decreased expression of ZFP207 mRNA (PMID 21641980)
- [Succimer co-treated with Magnetite Nanoparticles] results in decreased expression of ZFP207 mRNA (PMID 26378955)
- [Succimer binds to Magnetite Nanoparticles] which results in decreased expression of ZFP266 mRNA (PMID 21641980)
- [Succimer binds to Magnetite Nanoparticles] which results in decreased expression of ZFP267 mRNA (PMID 21641980)
- [Succimer co-treated with Magnetite Nanoparticles] results in decreased expression of ZFP267 mRNA (PMID 26378955)
- [Succimer binds to Magnetite Nanoparticles] which results in decreased expression of ZFP280D mRNA (PMID 21641980)
- [Succimer co-treated with Magnetite Nanoparticles] results in decreased expression of ZFP292 mRNA (PMID 26378955)
- [Succimer co-treated with Magnetite Nanoparticles] results in decreased expression of ZFP296 mRNA (PMID 26378955)
- [Succimer binds to Magnetite Nanoparticles] which results in decreased expression of ZFP329 mRNA (PMID 21641980)
- [Succimer co-treated with Magnetite Nanoparticles] affects the expression of ZFP329 mRNA (PMID 26378955)
- [Succimer binds to Magnetite Nanoparticles] which results in increased expression of ZFP36 mRNA (PMID 21641980)
- [Succimer co-treated with Magnetite Nanoparticles] results in increased expression of ZFP36 mRNA (PMID 26378955)
- [Succimer binds to Magnetite Nanoparticles] which results in decreased expression of ZFP367 mRNA (PMID 21641980)
- [Succimer co-treated with Magnetite Nanoparticles] results in decreased expression of ZFP367 mRNA (PMID 26378955)
- [Succimer binds to Magnetite Nanoparticles] which results in decreased expression of ZFP422-PS mRNA (PMID 21641980)
- [Succimer co-treated with Magnetite Nanoparticles] results in decreased expression of ZFP422-PS mRNA (PMID 26378955)
- [Succimer binds to Magnetite Nanoparticles] which results in increased expression of ZFP444 mRNA (PMID 21641980)
- [Succimer co-treated with Magnetite Nanoparticles] results in increased expression of ZFP444 mRNA (PMID 26378955)
- [Succimer co-treated with Magnetite Nanoparticles] results in decreased expression of ZFP445 mRNA (PMID 26378955)
- [Succimer co-treated with Magnetite Nanoparticles] results in decreased expression of ZFP458 mRNA (PMID 26378955)
- [Succimer binds to Magnetite Nanoparticles] which results in decreased expression of ZFP503 mRNA (PMID 21641980)
- [Succimer co-treated with Magnetite Nanoparticles] results in decreased expression of ZFP503 mRNA (PMID 26378955)
- [Succimer binds to Magnetite Nanoparticles] which results in decreased expression of ZFP638 mRNA (PMID 21641980)
- [Succimer co-treated with Magnetite Nanoparticles] results in decreased expression of ZFP638 mRNA (PMID 26378955)
- [Succimer co-treated with Magnetite Nanoparticles] results in decreased expression of ZFP644 mRNA (PMID 26378955)
- [Succimer binds to Magnetite Nanoparticles] which results in decreased expression of ZFP68 mRNA (PMID 21641980)
- [Succimer co-treated with Magnetite Nanoparticles] results in decreased expression of ZFP68 mRNA (PMID 26378955)
- [Succimer co-treated with Magnetite Nanoparticles] results in increased expression of ZFP729A mRNA (PMID 26378955)
- [Succimer binds to Magnetite Nanoparticles] which results in increased expression of ZFP799 mRNA (PMID 21641980)
- [Succimer co-treated with Magnetite Nanoparticles] results in increased expression of ZFP799 mRNA (PMID 26378955)
- [Succimer co-treated with Magnetite Nanoparticles] results in decreased expression of ZFP800 mRNA (PMID 26378955)
- [Succimer binds to Magnetite Nanoparticles] which results in increased expression of ZFP811 mRNA (PMID 21641980)
- [Succimer co-treated with Magnetite Nanoparticles] results in increased expression of ZFP811 mRNA (PMID 26378955)
- [Succimer co-treated with Magnetite Nanoparticles] results in decreased expression of ZFP871 mRNA (PMID 26378955)
- [Succimer binds to Magnetite Nanoparticles] which results in decreased expression of ZFP930 mRNA (PMID 21641980)
- [Succimer binds to Magnetite Nanoparticles] which results in decreased expression of ZFP932 mRNA (PMID 21641980)
- [Succimer binds to Magnetite Nanoparticles] which results in decreased expression of ZFP946 mRNA (PMID 21641980)
- [Succimer binds to Magnetite Nanoparticles] which results in decreased expression of ZFP955B mRNA (PMID 21641980)
- [Succimer co-treated with Magnetite Nanoparticles] results in decreased expression of ZFR mRNA (PMID 26378955)
- [Succimer binds to Magnetite Nanoparticles] which results in decreased expression of ZFYVE21 mRNA (PMID 21641980)
- [Succimer co-treated with Magnetite Nanoparticles] results in decreased expression of ZFYVE21 mRNA (PMID 26378955)
- [Succimer binds to Magnetite Nanoparticles] which results in decreased expression of ZIK1 mRNA (PMID 21641980)
- [Succimer co-treated with Magnetite Nanoparticles] affects the expression of ZIK1 mRNA (PMID 26378955)
- [Succimer binds to Magnetite Nanoparticles] which results in decreased expression of ZKSCAN1 mRNA (PMID 21641980)
- [Succimer co-treated with Magnetite Nanoparticles] results in decreased expression of ZKSCAN1 mRNA (PMID 26378955)
- [Succimer binds to Magnetite Nanoparticles] which results in increased expression of ZKSCAN14 mRNA (PMID 21641980)
- [Succimer co-treated with Magnetite Nanoparticles] results in increased expression of ZKSCAN14 mRNA (PMID 26378955)
- [Succimer co-treated with Magnetite Nanoparticles] results in decreased expression of ZMYM3 mRNA (PMID 26378955)
- [Succimer binds to Magnetite Nanoparticles] which results in increased expression of ZMYND15 mRNA (PMID 21641980)
- [Succimer co-treated with Magnetite Nanoparticles] results in increased expression of ZMYND15 mRNA (PMID 26378955)
- [Succimer binds to Magnetite Nanoparticles] which results in decreased expression of ZMYND19 mRNA (PMID 21641980)
- [Succimer co-treated with Magnetite Nanoparticles] results in decreased expression of ZMYND19 mRNA (PMID 26378955)
- [Succimer co-treated with Magnetite Nanoparticles] results in decreased expression of ZMYND8 mRNA (PMID 26378955)
- [Succimer binds to Magnetite Nanoparticles] which results in increased expression of ZNRF1 mRNA (PMID 21641980)
- [Succimer co-treated with Magnetite Nanoparticles] results in increased expression of ZNRF1 mRNA (PMID 26378955)
- [Succimer binds to Magnetite Nanoparticles] which results in decreased expression of ZNRF2 mRNA (PMID 21641980)
- [Succimer co-treated with Magnetite Nanoparticles] results in decreased expression of ZNRF2 mRNA (PMID 26378955)
- [Succimer binds to Magnetite Nanoparticles] which results in decreased expression of ZRANB1 mRNA (PMID 21641980)
- [Succimer co-treated with Magnetite Nanoparticles] results in decreased expression of ZRANB1 mRNA (PMID 26378955)

Effects on cell and tissue processes:
- Succimer inhibits the reaction [Nickel results in increased membrane lipid catabolic process], in Lung (PMID 8854218)
- Succimer inhibits the reaction [Cadmium results in increased response to oxidative stress], in Plasma (PMID 20399841)
